Pathway: UDP-N-acetyl-alpha-D-glucosamine biosynthesis
Organism: Streptococcus pyogenes serotype M49 (strain NZ131)

Class: Nucleotide-sugar biosynthesis

Sub-pathway: N-acetyl-alpha-D-glucosamine 1-phosphate from alpha-D-glucosamine 6-phosphate (route II)
Step 2 of 2: Bifunctional protein GlmU, gene glmU (Spy49_0375), UniProt B5XK49, EC 2.7.7.23, 2.3.1.157
  alpha-D-glucosamine 1-phosphate + acetyl-CoA = N-acetyl-alpha-D-glucosamine 1-phosphate + CoA + H(+) [RHEA:13725]
  N-acetyl-alpha-D-glucosamine 1-phosphate + UTP + H(+) = UDP-N-acetyl-alpha-D-glucosamine + diphosphate [RHEA:13509]
  Cofactors: Mg(2+)
  Location: Cytoplasm
  Evidence for the pathway: by sequence model

Sub-pathway: UDP-N-acetyl-alpha-D-glucosamine from N-acetyl-alpha-D-glucosamine 1-phosphate
Step 1 of 1: Bifunctional protein GlmU, gene glmU (Spy49_0375), UniProt B5XK49, EC 2.7.7.23, 2.3.1.157
  alpha-D-glucosamine 1-phosphate + acetyl-CoA = N-acetyl-alpha-D-glucosamine 1-phosphate + CoA + H(+) [RHEA:13725]
  N-acetyl-alpha-D-glucosamine 1-phosphate + UTP + H(+) = UDP-N-acetyl-alpha-D-glucosamine + diphosphate [RHEA:13509]
  Cofactors: Mg(2+)
  Location: Cytoplasm
  Function: Catalyzes the last two sequential reactions in the de novo biosynthetic pathway for UDP-N-acetylglucosamine (UDP-GlcNAc). The C-terminal domain catalyzes the transfer of acetyl group from acetyl coenzyme A to glucosamine-1-phosphate (GlcN-1-P) to produce N-acetylglucosamine-1-phosphate (GlcNAc-1-P), which is converted into UDP-GlcNAc by the transfer of uridine 5-monophosphate (from uridine 5-triphosphate), a reaction catalyzed by the N-terminal domain.
  Evidence for the pathway: by sequence model
